Autophagy
KEGG network variation map nt06228, Homo sapiens
Category: 

## Members
- Autophagy-vesicle nucleation/elongation/maturation, mTORC1-PI3KC3-C1 (N00155): mTORC1 -> ULK1_complex -> PI3KC3-C1
- KSHV vBCL2 to autophagy-vesicle nucleation (N00177): vBCL2 -| (BECN1+PIK3C3+ATG14)
- Autophagy-vesicle nucleation/elongation/maturation, LC3-II formation (N00156): LC3 -- ATG4 >> ATG7 >> ATG3 >> (ATG12+ATG5+ATG16L1) -> LC3-II
- KSHV vFLIP to autophagy-vesicle elongation (N00176): vFLIP -| ATG3
